Sabinene hydrate biosynthesis in Salvia officinalis (Sage)

Class: Terpene metabolism

Member: (+)-sabinene synthase, chloroplastic, UniProt O81193, EC 4.2.3.110
  (2E)-geranyl diphosphate = (1R,5R)-sabinene + diphosphate [RHEA:32547] PMID:9614092
  Cofactors: Mg(2+)
  Location: Plastid, chloroplast
